MNXR149356: polyneuridine aldehyde hydrolase (decarboxylating)

Reaction: polyneuridine aldehyde (MNXM1371564) + H2O (WATER) = CO2 (MNXM13) + methanol (MNXM729799) + 16-epivellosimine (MNXM732388)
Mass and charge balanced.
Compounds:
- polyneuridine aldehyde (MNXM1371564; chebi:16829), C21H22N2O3, charge 0, SMILES C/C=C1/CN2C3CC4=C(NC5=CC=CC=C54)[C@@H]2C[C@H]1[C@@]3(C=O)C(=O)OC
- H2O (WATER; mnx:WATER), H2O, charge 0, SMILES [H]O[H]
- CO2 (MNXM13; chebi:16526), CO2, charge 0, SMILES O=C=O
- methanol (MNXM729799; chebi:17790), CH4O, charge 0, SMILES [H]OC([H])([H])[H]
- 16-epivellosimine (MNXM732388; metacycM:16-EPIVELLOSIMINE), C19H20N2O, charge 0, SMILES C/C=C1/CN2C3CC4=C(NC5=CC=CC=C54)[C@@H]2C[C@H]1[C@@H]3C=O
EC numbers: 3.1.1.78 (polyneuridine-aldehyde esterase)

The same reaction in each source database:
- MetaCyc 3.1.1.78-RXN: H2O + polyneuridine aldehyde => methanol + CO2 + 16-epivellosimine
- ModelSEED rxn04058 (polyneuridine aldehyde hydrolase (decarboxylating); PNAE; R05825; polyneuridine aldehyde esterase; polyneuridine-aldehyde esterase): H2O + Polyneuridine aldehyde = CO2 + Methanol + 16-Epivellosimine
